1-hydroxy-2-oxo-3,3-bis(2-aminoethyl)-1-triazene
organism not stated, Comparative Toxicogenomics Database, MeSH C105351

1-hydroxy-2-oxo-3,3-bis(2-aminoethyl)-1-triazene results in increased expression of mRNA:
- REST (PMID 17873293)
